hsa-miR-579-3p
Homo sapiens, DIANA-TarBase

Experimentally supported targets (187):
A2M, ADGRV1, ADNP, AKAP11, AKAP9, AKNA, ANKIB1, ANKRD26, ANKRD45, APC, AQP11, ARHGEF12, ARID2, ARIH1, ARL15, ATP13A3, ATP23, BCL7A, BCLAF3, BICRAL, BMAL2, BMPR2, BRAP, BSPRY, CASK,
CASP2, CBX6, CCDC110, CCDC186, CCDC88A, CD44, CDK2, CERS6, CHD4, CHD8, CLIP1, COL5A2, COX7B, CPLANE1, CPM, CSRNP3, CXorf38, CYB561A3, CYLD, DAP3, DDX39B, DHFR2, DNAAF9, DNAJC2, DOCK1,
DPH3, DSTN, DUSP16, E2F5, EDN3, EIF1AX, EIF4A1, EIF4G3, ENTPD4, ERO1B, ESCO1, FAM204A, FAM217B, FAT1, FDFT1, FNDC3A, FZD3, GANC, GBE1, GM2A, GNAS, GOLGA4, GOLGB1, GPAM, GUCD1,
HIPK1, HNRNPA1, IQGAP1, ITGB1, KIF13A, KLHL9, KMT2C, KTN1, LPCAT1, LRRFIP2, LUZP1, MACF1, MAGI1, MAN1A1, MAP3K7, MARCKS, MAVS, MED13L, MGAT4A, MINDY4, MINPP1, MRPL1, N4BP2, NAP1L1, NBEA,
NDUFA10, NUCB2, OGA, ORC3, OSMR, OXR1, PAN3, PANK3, PATJ, PCLO, PDCD4, PDE4D, PDK4, PGRMC1, PHC3, PJA2, PLCB4, PNLIPRP2, PRICKLE2, PRIMPOL, PRKAA1, PRKAR1A, PRPF8, PRRC2B, PSME4,
QSOX1, RAB21, RABEP1, RASGEF1B, RBM12B, RBM25, REEP5, RMP64, RP11-407N17.3, RPRD2, RPS6KA3, RSRP1, RSU1, SCAF11, SCG2, SDHC, SIRT1, SKA2, SKIC3, SLC16A7, SLC22A15, SLC30A1, SLC30A5, SLTM, SMC6,
SPARC, SRP68, SSU72, STYX, TAF7, TDG, TEX2, THBS1, TLR1, TMED2, TMEM144, TMEM263, TMEM87B, TNIK, TNRC6C, TNS3, TOP2B, TPR, TRIP11, TSLIG3B, TSPAN14, UACA, UBN2, UGCG, URI1,
WAC, WDR36, WDR41, WNT9A, YBX1, YLPM1, YY1, ZBTB38, ZC3H4, ZEB2, ZMYND8, ZNF346
